Pathway figure: Schematic representation of the perforant pathway
Paper: Cognitive Deterioration and Associated Pathology Induced by Chronic Low-Level Aluminum Ingestion in a Translational Rat Model Provides an Explanation of Alzheimer's Disease, Tests for Susceptibility and Avenues for Treatment. J. R. Walton. Int J Alzheimers Dis. 2012;2012:914947. PMC3423924, F7

Caption: Schematic representation of the perforant pathway. The perforant pathway is similar for humans and rats apart from minor variations. (1) The cells of origin (CO) for the perforant pathway (PP) reside in layer II (shown as cell islands) and in the superficial part of layer III of the entorhinal cortex (EC). The cells of origin receive information from many cortical regions. (2) Axons of the cells of origin converge in the angular bundle (AB) from which the perforant pathway emerges. (3) Upon leaving the angular bundle the axons (4) diverge into fascicles known as the perforant pathway (PP) because they perforate the gray matter of the subicular cortex (SC) on their way to the hippocampal formation. (5) A contingent of fascicles enters the stratum lacunosum moleculare (SLM) of the CA1/subicular zone (CA1) and terminates on pyramidal cell dendrites. (6) More fascicles cross the hippocampal fissure (HF) (7) to enter the molecular layer (ML) of the dentate gyrus (DG) and terminate on distal dendrites of granule cells in the outer two-thirds of this molecular layer. Based on information contained in [] with permission from John Wiley and Sons.
